Relations of Homo sapiens SLC9A4 in HumanCyc, through Pathway Commons
The pairs below are inferred automatically from reactions and complexes. Any citations are for those, not for the pair itself.

SLC9A4 catalyses a step that follows the step catalysed by ATP1A1 [PMID 2430951, 2477373, 2536298, 2559024, 2581505, 2838329 and 20 more]; ATP1A2 [PMID 2430951, 2477373, 2536298, 2559024, 2581505, 2838329 and 20 more]; ATP1A3 [PMID 2430951, 2477373, 2536298, 2559024, 2581505, 2838329 and 20 more]; ATP1A4 [PMID 2430951, 2477373, 2536298, 2559024, 2581505, 2838329 and 20 more]; ATP1B1 [PMID 2430951, 2477373, 2536298, 2559024, 2581505, 2838329 and 20 more]; ATP1B2 [PMID 2430951, 2477373, 2536298, 2559024, 2581505, 2838329 and 20 more]; ATP1B3 [PMID 2430951, 2477373, 2536298, 2559024, 2581505, 2838329 and 20 more]; FXYD2 [PMID 2430951, 2477373, 2536298, 2559024, 2838329, 7631746 and 12 more]; NKAIN1; NKAIN2; NKAIN3; NKAIN4; SLC24A2 [PMID 2536298, 2581505, 7631746, 7759094, 8199403, 8595899 and 9 more]; SLC24A3 [PMID 2536298, 2581505, 7631746, 7759094, 8199403, 8595899 and 9 more]; SLC24A4; SLC24A5; SLC8A1; SLC8A2 [PMID 2484986, 2536298, 2581505, 7631746, 7759094, 8199403 and 5 more].
SLC9A4 catalyses a step that precedes the step catalysed by ATP1A1 [PMID 2430951, 2477373, 2536298, 2559024, 2581505, 2838329 and 20 more]; ATP1A2 [PMID 2430951, 2477373, 2536298, 2559024, 2581505, 2838329 and 20 more]; ATP1A3 [PMID 2430951, 2477373, 2536298, 2559024, 2581505, 2838329 and 20 more]; ATP1A4 [PMID 2430951, 2477373, 2536298, 2559024, 2581505, 2838329 and 20 more]; ATP1B1 [PMID 2430951, 2477373, 2536298, 2559024, 2581505, 2838329 and 20 more]; ATP1B2 [PMID 2430951, 2477373, 2536298, 2559024, 2581505, 2838329 and 20 more]; ATP1B3 [PMID 2430951, 2477373, 2536298, 2559024, 2581505, 2838329 and 20 more]; FXYD2 [PMID 2430951, 2477373, 2536298, 2559024, 2838329, 7631746 and 12 more]; NKAIN1; NKAIN2; NKAIN3; NKAIN4; SLC24A2 [PMID 2536298, 2581505, 7631746, 7759094, 8199403, 8595899 and 9 more]; SLC24A3 [PMID 2536298, 2581505, 7631746, 7759094, 8199403, 8595899 and 9 more]; SLC24A4; SLC24A5 [PMID 2536298, 7631746, 9933641, 10444453, 16850186, 18166528 and 2 more]; SLC8A1; SLC8A2 [PMID 2484986, 2536298, 2581505, 7631746, 7759094, 8199403 and 5 more].
SLC9A4 controls transport of the chemical sodium(1+) [PMID 2536298, 7631746, 9933641, 10444453, 16850186].